Undecaprenyl-diphospho-N-acetylmuramoyl-(N-acetylglucosamine)-L-alanyl-gamma-D-glutamyl-L-lysyl-(L-alanyl)-D-alanyl-D-alanine (cpd17675) in ModelSEED biochemistry

formula C97H158N9O27P2, charge -3; SMILES CC(=O)N[C@H]1[C@H](O[C@H]2[C@H](O[C@H](C)C(=O)N[C@@H](C)C(=O)N[C@H](CCC(=O)N[C@@H](CCCCNC(=O)[C@H](C)[NH3+])C(=O)N[C@H](C)C(=O)N[C@H](C)C(=O)[O-])C(=O)[O-])[C@@H](NC(C)=O)[C@@H](OP(=O)([O-])OP(=O)([O-])OC/C=C(/C)CC/C=C(/C)CC/C=C(/C)CC/C=C(/C)CC/C=C(/C)CC/C=C(/C)CC/C=C(/C)CC/C=C(/C)CC/C=C(\C)CC/C=C(\C)CCC=C(C)C)O[C@@H]2CO)O[C@H](CO)[C@@H](O)[C@@H]1O; InChIKey MMGDIKBAHBHKDI-GCTRGLIYSA-K

KEGG C17550

Formed in:
- Undecaprenyl-diphospho-N-acetylmuramoyl-(N-acetylglucosamine)-L-alanyl-gamma-D-glutamyl-L-lysyl-D-alanyl-D-alanine + L-Alanyl-tRNA <=> H+ + tRNA(Ala) + Undecaprenyl-diphospho-N-acetylmuramoyl-(N-acetylglucosamine)-L-alanyl-gamma-D-glutamyl-L-lysyl-(L-alanyl)-D-alanyl-D-alanine (rxn13996, EC 2.3.2.10)
Consumed in:
- L-Alanyl-tRNA + Undecaprenyl-diphospho-N-acetylmuramoyl-(N-acetylglucosamine)-L-alanyl-gamma-D-glutamyl-L-lysyl-(L-alanyl)-D-alanyl-D-alanine <=> H+ + tRNA(Ala) + Undecaprenyl-diphospho-N-acetylmuramoyl-(N-acetylglucosamine)-L-alanyl-gamma-D-glutamyl-L-lysyl-(L-alanyl-L-alanyl)-D-alanyl-D-alanine (rxn14219, EC 2.3.2.-)